Reaction: RRYCKSTEL + ATP <-> ADP + RRYCKSTEL + Phosphate (SABIO-RK)

Homo sapiens: peptide-transporting ATPase (EC 7.4.2.5).
  - RRYCKSTEL + ATP => ADP + RRYCKSTEL + Phosphate; recombinant; pH 7.4, 37 °C; Km(RRYCKSTEL) 1.1e-05 ± 2e-06 M, concentration(Magnesium chloride) 0.005 M, concentration(unknown compound) 1.25e-06 M, concentration(RRYCKSTEL) 1e-06 M, concentration(ATP) 0.003 M, Km(ATP) 9.8e-05 ± 2.8e-05 M